Candidate Homo sapiens genes, from OCR of the figure and alias matching: SLC38A1, GLS, SLC7A11, GSS, NCOA4, VIT, GPX4, CBS, LOX, ACSL4

Caption: Three main components of ferroptosis mechanisms. Cysteine metabolism, consisting of cystine import and transsulfutation pathway, refers to a compensation method of cellular cysteine that contributes to the biofunction of glutathione (GSH) cycle in cytoplasm. As the key factor of antioxidative system, glutathione metabolism removes excessive ROS with the participation of GPX4 and NADPH. Radical homeostasis is the essential link to exacerbate cell destroy. Labile iron pool is accumulated excessively as a substrate of Fenton reaction for ROS generation by the uptake of ferrous iron and degradation of ferritin.
Paper: Ferroptosis Holds Novel Promise in Treatment of Cancer Mediated by Non-coding RNAs. Yuan Zhi, et al. Front Cell Dev Biol. 2021;9:686906. PMC8255676, F1
Pathway figure: Ferroptosis Holds Novel Promise in Treatment of Cancer Mediated by Non-coding RNAs
